Type: peptide

Targets:
1. MAS1 [Mas1] (antagonist; pIC50 9.5; mouse; PMID 12829792)
2. MAS1 [Mas1] (antagonist; pKi 8.3; mouse; PMID 21670420)

Ligand: [D-Ala7]-angiotensin(1-7)